A KEGG ortholog group

Pathways
Spliceosome (map03040)

Functional classification
KEGG Orthology (KO) > Brite Hierarchies > Protein families: genetic information processing > Spliceosome
Spliceosome > Complex A > U2 snRNP components > U2 snRNP specific factors
Spliceosome > Complex B > U2 snRNP components > U2 snRNP specific factors
Spliceosome > Complex C > U2 snRNP components > U2 SnRNP specific factors

This ortholog is U2 small nuclear ribonucleoprotein B''.
KEGG ortholog K11094
Symbol: SNRPB2

Genes in model organisms
Homo sapiens (human): SNRPB2
Mus musculus (house mouse): Snrpb2
Drosophila melanogaster (fruit fly): snf
Caenorhabditis elegans (nematode): rnp-3, rnp-2
Arabidopsis thaliana (thale cress): AT1G06960, U2B''
Rattus norvegicus (rat): Snrpb2
Danio rerio (zebrafish): snrpb2
Oryza sativa japonica (Japanese rice): OsJ_10509

References
Laitinen J et al. U2-snRNP B" protein gene is an early growth-inducible gene. J Cell Biochem 58:490-8 (1995) PMID:7593271
